Text mining of the figure suggests these Homo sapiens genes: ACE2, CRP, IL6, CCL2, IL33
Text mining of the figure suggests these Mus musculus genes: Ace2, Crp, Il6, Ccl2, Cxcl10, Ifna, Ccl5, Cxcl9

Caption: The Mechanism of human CoVID-19 infection: 1: infected animals can infect Humans followed by human-to-human transmission through aerial droplets and contact. 2: life cycle begins with S protein binds to the cellular receptor ACE2. After receptor binding, S protein facilitates viral envelope fusion with the cell membrane through the endosomal pathway. Then CoVID-19 releases RNA into the host cell. Viral genomic RNA is translated into viral replicase polyproteins, which are then cleaved into small viral proteases. The RNA polymerase generates a series of sub genomic mRNAs and finally translated into all viral proteins. Viral genome RNA and proteins are subsequently assembled into virions in the endoplasmic reticulum, then to Golgi and transported via vesicles and released out of the cell. 3: CoVID-19 infection results in activation of epithelial cells, macrophages and dendritic cells. Antigens will be presented to the antigen presentation cells (APC), which triggers body's anti-viral immunity and uncontrolled systemic inflammatory response resulting from the release of large amounts of pro-inflammatory cytokines (IFN-α, IFN-γ, IL-1β, IL-6, IL-12, IL-18, IL-33, TNF-α, TGFβ, etc.) and chemokines (CCL2, CCL3, CCL5, CXCL8, CXCL9, CXCL10, etc.) by immune effector cells. 4: The cytokine storm will trigger a violent attack of immune system to the body, results in leaky blood vessels, cellular oedema and collapsed alveolar function. 5: Increased amount of IL6 and IL-1β results in activation of prostaglandins which results in increased body temperature. 5: System inflammation leads to decreased blood volume and increased hat ? function. Finally, it results in multiple organ failure, and may lead to death in severe cases.
Paper: Antiviral properties of placental growth factors: A novel therapeutic approach for COVID-19 treatment. Meghnad G. Joshi, et al. Placenta. 2020 Sep 15;99:117-130. PMC7406421, F2
Pathway figure: Mechanism of human CoVID-19 infection: 1: infected animals can infect Humans followed by human-to-human transmission through aerial droplets and contact
